Possible Homo sapiens genes, matched automatically to the figure's text: CDH5, SRC, PIEZO1, TRPV4, KLF2, KLF4

Caption: Flow-responsive mechanosensory pathways. Changes in flow are detected within the endothelial cell through several mechanosensory pathways. There are broadly four key signalling cascades regulating gene expression. Membrane bound mechanosensory receptors, including G-protein coupled receptors (GPCR), Piezo1 and transient receptor potential vanilloid-type 4 (TRPV4) ion channels and glycocalyx members (including syndecan and glypican), induce changes in gene expression via the mitogen-activated protein kinase pathway (MEK5/ERK5). In addition, the VE-cadherin–PECAM-1–VEGFR2/3 mechanosensory complex [comprising of VE-cadherin, platelet endothelial cell adhesion molecule 1 (PECAM-1), and vascular endothelial growth factor receptor 2 and 3 (VEGFR2/3)] can induce a cascade of responses, through the activation of Src-dependent phosphatidylinositol-4,5-bisphosphate 3-kinase (PI3K) and subsequent activation of the protein kinase Akt. Integrin-associated pathways can also induce signalling cascade responses via the p130Cas Scaffold and ERK5, either in response to activation via Akt signalling or through detection in changes in extracellular matrix structures in response to flow. Finally, activation of calveolins within membrane calveolae is also capable of inducing vasodilatory responses, via the activation of membrane-bound calcium (Ca2+) channels. Cumulatively, these signalling cascades induce changes in gene expression and acute vasodilatory responses via elevation in nitric oxide (NO) and prostacyclin (PGI2) production. Created with BioRender.com
Paper: Non-pharmacological interventions for vascular health and the role of the endothelium. Samuel R. C. Weaver, et al. Eur J Appl Physiol. 2022;122(12):2493-2514. PMC9613570, F2
Pathway figure: Non-pharmacological interventions for vascular health and the role of the endothelium
